Oxidized carbon black nanoparticles induce endothelial damage through C-X-C chemokine receptor 3-mediated pathway
Oxidized carbon black nanoparticles induce endothelial damage through C-X-C chemokine receptor 3-mediated pathway. Nairrita Majumder, et al. Redox Biol. 2021 Nov;47:102161. PMC8502956, F8

Overview of macrophage-endothelial cell crosstalk in particle induced toxicity. Particle induced a cellular and a cellular oxidant generation leads to phosphorylation of JNK and NF-kB resulting in inflammatory cytokine gene and protein expression in RAW 264.7cells. Among the produced chemical mediators CXCR3 agonists (CXCL9, 10 and 11) are prominent. These mediators act on endothelial cells and leads to impaired wound closure and increased monolayer permeability. Endothelial cells CXCR3 inhibition partially prevents these changes and reduces endothelial cell toxicity and pro-inflammatory response.

Text mining of the figure suggests these Homo sapiens genes: NFKB1, CXCL10, CXCL11, CXCL12, CXCL13, CXCL14, CXCL9, PF4, CXCL1, CXCL2, CXCL3, CXCL5, CXCL6, CXCL8, PPBP, IL6, TNF, CXCR3
